A compound

Properties:
- Formula: C62H89CoN13O14P
- Exact mass: 1329.5722
- Mol weight: 1330.3557

Reactions:
- this compound <=> Cob(II)alamin (R00099)
- ATP + this compound <=> Triphosphate + Cobamide coenzyme (R01492, EC 2.5.1.154, 2.5.1.17)
- Cyanide ion + this compound + NADP+ <=> Cyanocobalamin + NADPH (R02999, EC 1.16.1.6)
- Vanillate + this compound <=> 3,4-Dihydroxybenzoate + Methylcobalamin (R07668, EC 2.1.1.382, 2.1.1.-)
- S-Adenosyl-L-methionine + this compound <=> S-Adenosyl-L-homocysteine + Methylcobalamin (R13182, EC 2.1.1.106, 2.1.1.308)
- Vitamin B12 + Reduced acceptor <=> this compound + Acceptor (R13183, EC 2.1.1.308, 2.1.1.326)
- Methylcobalamin + L-Tryptophan <=> this compound + L-2-Methyltryptophan (R13409, EC 2.1.1.106)

Pathways:
- Porphyrin metabolism (map00860)
- Metabolic pathways (map01100)
- Biosynthesis of cofactors (map01240)

This compound is Cob(I)alamin.
KEGG compound C00853
Also called: Cbl; Vitamin B12s

Cross-references:
- CAS: 18534-66-2
- PubChem: 4110
- ChEBI: 15982
- NIKKAJI: J10.492B
